yqjP to yqjT operon
Bacillus subtilis 168, SubtiWiki

Genes in order:
1. yqjP (BSU_23790): unknown
2. yqjQ (BSU_23780): unknown
3. dsdA (BSU_23770): D-serine deaminase
4. coaA (BSU_23760): pantothenate kinase, pantetheine kinase
5. yqjT (BSU_23750): unknown
